MNXR143615: naphthalene disulfonate 1,2-dioxygenase

Reaction: 1,2-Dihydroxynaphthalene-6-sulfonate + sulfite = naphthalene-1,6-disulfonate(2-) + O2
Not balanced or not checked.
Compounds:
- 1,2-Dihydroxynaphthalene-6-sulfonate (MNXM32156; keggC:C16196), C10H8O5S, charge 0, SMILES O=S(=O)(O)C1=CC=C2C(=C1)C=CC(O)=C2O
- sulfite (MNXM726339; chebi:17359), O3S, charge -2, SMILES O=S([O-])[O-]
- naphthalene-1,6-disulfonate(2-) (MNXM725053; chebi:25472), C10H6O6S2, charge -2, SMILES O=S(=O)([O-])C1=CC2=CC=CC(S(=O)(=O)[O-])=C2C=C1
- O2 (MNXM735438; chebi:15379), O2, charge 0, SMILES O=O
EC numbers: 1.14.99.-

The same reaction in each source database:
- KEGG R07682 (naphthalene disulfonate 1,2-dioxygenase): 1,6-Naphthalenedisulfonic acid + Oxygen <=> 1,2-Dihydroxynaphthalene-6-sulfonate + Sulfite
- ModelSEED rxn07496 (naphthalene disulfonate 1,2-dioxygenase; R07682): O2 + 2 H+ + 1,6-Naphthalenedisulfonic acid = Sulfite + 1,2-Dihydroxynaphthalene-6-sulfonate
